Curated chemical-gene interactions, Comparative Toxicogenomics Database
Organism: Rattus norvegicus

The compound binds to protein:
- Adra1a (PMID 7536677)

Compound: Indoramin (MeSH D007217)
